Candidate unigenes involved in stilbenoid biosynthesis in Gnetum parvifolium
Transcriptome Characterization of Gnetum parvifolium Reveals Candidate Genes Involved in Important Secondary Metabolic Pathways of Flavonoids and Stilbenoids. Nan Deng, et al. Front Plant Sci. 2016;7:174. PMC4778121, F5

Candidate unigenes involved in stilbenoid biosynthesis in Gnetum parvifolium. (A) Annotatin of candidate genes; (B) Biosynthetic pathway with identified candidate genes; referred from Hammerbacher et al. (), and KEGG pathway “Stilbenoid, diarylheptanoid, and gingerol biosynthesis” (http://www.kegg.jp/kegg-bin/show_pathway?ko00945+K00517).
